Regulon: YtrA regulon
Organism: Clostridiales bacterium 1_7_47_FAA
Source: RegPrecise 3
Regulator type: Transcription factor
Size: 3 genes in 1 operons
Method: comparative genomics reconstruction; positions are relative to the first gene's start codon
Biological process: Multidrug resistance; Multidrug efflux; Antibiotic resistance
Regulator family: GntR/Others
Regulator locus tag: Cbac1_010100025257
Regulog: YtrA - Clostridia-3

Regulated operons:
- ytrA-ytrB-ytrD. Site: AACTGTACTAATATAATTAATACAGTC at -62 (score 6.7). Genes: ytrA (Cbac1_010100025257): Transcriptional regulator, GntR family; ytrB (Cbac1_010100025262): ABC-type multidrug transport system, ATPase component; ytrD (Cbac1_010100025267): ABC-type transport system, permease component.
